MNXR205119: reaction in the MetaNetX namespace

Reaction: (7Z,10Z,13Z,16Z)-docosatetraenoyl-CoA + sn-glycerol 3-phosphate = 1-(7Z,10Z,13Z,16Z-Docosatetraenoyl)-Glycero-3-Phosphate + CoA
Mass and charge balanced.

The same reaction in each source database:
- VMH HMR_0538: adrenyl coenzyme A + Glycerol 3-phosphate => Coenzyme A + 1-(7Z,10Z,13Z,16Z-Docosatetraenoyl)-Glycero-3-Phosphate
